Text mining of the figure suggests these Homo sapiens genes: TF, WAS, TNFSF14, TLR2, LDLR, IL6, ICAM1, CTSB, TUG1, CPT1A, CD40, BAX, APP, ADAM17, ACSL1, ATF4, TRA, REST, PPARA, FUS, RELA, TOE1, CRNDE, MME, MIA, MIP, MIIP, ELL
Text mining of the figure suggests these Mus musculus genes: Was, Tnfsf14, Tlr2, Ldlr, Il6, Icam1, Ctsb, Tug1, Cpt1a, Cd40, Bax, App, Adam17, Acsl1, Mt1, Atf4, Rest, Ppara, Fus, Rela, Toe1, Crnde, Mme, Mia, Mip, tp, Miip, Ell

Caption: Modular network regulation map of gene-related ncRNA/TFs. (A) Map of gene module regulation by ncRNAs. Brown indicates modules; red, long non-coding RNA; and blue, microRNA. The size of the node reflects the node's degree. (B) Map of modular genes and the TFs regulating them. Yellow dots indicate modules; diamonds, transcription factors; red, genes upregulated in AD; and blue, genes downregulated in AD. Yellow diamond nodes indicate expression that is not significantly different between AD and control samples. (C) Correlation of TFs with their targets. Abbreviations: abs, absolute value; R, Pearson correlation coefficient. (D) Integrated regulatory network of ncRNA/TF-target genes-pathways. Orange indicates non-coding RNA; blue, TF; green, module gene; and brown, pathway.
Paper: Analysis of transcription factor- and ncRNA-mediated potential pathogenic gene modules in Alzheimer’s disease. Cuihua Zou, et al. Aging (Albany NY). 2019 Aug 31;11(16):6109-6119. PMC6738443, F4
Pathway figure: Modular network regulation map of gene-related ncRNA/TFs
